# WDR89
Organism: Homo sapiens
Identifier: Q96FK6
Protein name: WD repeat-containing protein 89

Regulation collected from pathway and interaction resources:
- FOXP3 (Forkhead box protein P3) regulates transcription of WDR89 [HTRIdb; PMID 20554955]
- STAT6 (Signal transducer and activator of transcription 6) regulates transcription of WDR89 [PAZAR; PMID 21828071]
- Binding partners, no direction known: PHYHIP [HPRD, SPIKE; PMID 16169070, 17145710]; POLR2M [HPRD, SPIKE; PMID 16169070]; POLR2M [HPRD, SPIKE; PMID 16169070]; POLR3F [HPRD, SPIKE; PMID 16169070, 17145710]

Intercellular roles and location: intracellular